ERV1 (SGD:S000003261)
Organism: Saccharomyces cerevisiae S288C
Type: Gene Ontology causal activity model

Annotated activities:
- ERV1 has flavin-dependent sulfhydryl oxidase activity [PMID 10899311]
- ERV1 acts in cellular response to oxidative stress [PMID 15989955]
- ERV1 acts in protein import into mitochondrial intermembrane space; part of protein import into the intermembrane space via the disulfide relay system [PMID 15989955, PMID 16181637]
- ERV1 acts in intracellular iron ion homeostasis [PMID 11493598]
- ERV1 has thiol oxidase activity [PMID 15989955]
Other statements:
- ERV1 (located in mitochondrial intermembrane space) [PMID 11493598]
- ERV1 (located in mitochondrion) [PMID 14576278]